Regulation of genes of cell cycle pathway during senescence induction in MRC-5 strains
Conserved genes and pathways in primary human fibroblast strains undergoing replicative and radiation induced senescence. Shiva Marthandan, et al. Biol Res. 2016;49:34. PMC4963952, F6

Regulation of genes of cell cycle pathway during senescence induction in MRC-5 strains. Genes of the “cell cycle” pathway which are significantly up- (green) and down- (red) regulated (log2 fold change >1) during irradiation induced senescence (120 h after 20 Gy irradiation) in MRC-5 fibroblasts. Blue color signifies genes which are commonly down-regulated during both, irradiation induced and replicative senescence

Automatic matches of the figure's words to Homo sapiens gene names (unchecked): CDCA5, GADD45G, TGFB2, PKMYT1, E2F2, CDC20, BUB3, TTK, PCNA, ORC6, MCM2, MCM3, MCM6, CDK2, CDK7, MYC, MYT1, ORC2, OPN4
